# RBM45
Organism: Homo sapiens

Complexes listed under this subunit:
RBM45 x4 [PDB; PDB:8wq5, PDB:8wq3]